Core genes involved in the promotion of depression in patients with ovarian cancer
The core genes involved in the promotion of depression in patients with ovarian cancer. Yuexiong Yi, et al. Oncol Lett. 2019 Dec;18(6):5995-6007. PMC6865084

PPI network, pathway crosstalk and gene-pathway analyses of the DEGs from the GSE9116 dataset. (A) PPI network of candidate genes. Red, core genes. Orange, top three up-regulated genes. Blue, other DEGs. (B) Subnetwork of PPI network for hub genes of which nodal degree > average. Red, core genes. Orange, top three up-regulated genes. Blue, other DEGs. (C) Pathway crosstalk analysis of DEGs. Edge thickness represents the average value of Jaccard and Overlapping Coefficient. (D) Subnetwork of pathway crosstalk extracted by the criterion nodal degree > average. (E) Comprehensive gene-pathway network established by mapping the hub genes to the subnetwork. The arrow direction between gene and pathway was determined from Kyoto Gene and Genome Encyclopedia database and BioCarta. Red circle, core genes. Blue circle, other DEGs. Green square, pathways. (F) Subnetwork of gene-pathway collected according to the criterion nodal degree > average; Red circle, core genes. Green square, pathways. ATF3, activating transcription factor 3; CCL2, C-C motif chemokine ligand 2; CTGF, cellular communication network factor 2; DEGs, differentially expressed genes; FOS, Fos proto-oncogene, AP-1 transcription factor subunit; PLAT, plasminogen activator, tissue type; PPI, protein-protein interaction; SERPINE1, serpin family E member 1; SERPING1, serpin family G member 1.

Candidate Homo sapiens genes, from OCR of the figure and alias matching: ATF3, CCL2, CHPT1, COL3A1, CST3, CTSE, CXCL12, DCN, DUSP1, DUSP6, EGR1, FOS, FOSB, IL17A, JUNB, JUND, KLC1, LUM, MAPK14, MAPK1, MAPK3, MAPK8, MAPK11, MAPK9, MAPK10, MAPK13, MAPK12, PLA2G7, PLAT, PLOD2, PNOC, PRELP, SELENOP, SERPINE1, SERPING1, SPARC, TIMP3, TMEM176A, ZFP36
